Regulator: STAT3 (signal transducer and activator of transcription 3) (part 2 of 5)
Species: Homo sapiens
Database: CollecTRI2
Regulator class: DNA-binding transcription factor
Content: signed links from curated resources and from text mining of abstracts (ExTRI2); counts in brackets are statements of an increase or a decrease

Activated targets, continued:
- ENPP2: ExTRI2, NTNU Curated (6 up, 0 down); PMID 22140473, 28874440, 30352421, 36134766
- ENTPD1: ExTRI2, NTNU Curated (4 up, 0 down); PMID 22406269, 28533380, 36436019, 24973454, 32409602
- EOMES: ExTRI2; PMID 22118527
- EP300: ExTRI2 (2 up, 1 down); PMID 31982773, 22006329, 25613134
- EPAS1 (endothelial PAS domain protein 1): ExTRI2, TRRUST (4 up, 1 down); PMID 23991099, 29633433, 32567017, 25833823, 19616846, 18443354, 33130081
- EPHA7: ExTRI2 (5 up, 0 down); PMID 37738252
- EPO: ExTRI2 (3 up, 4 down); PMID 20164027, 22230249, 17597020, 34292971
- EPOR: ExTRI2 (3 up, 0 down); PMID 29109360
- ERBB2: ExTRI2 (6 up, 1 down); PMID 16696944, 20237834, 27815936, 26212010, 23228483, 37489790, 22480875, 29949674
- ERBB3: ExTRI2 (4 up, 0 down); PMID 31619200
- ERBB4: ExTRI2; PMID 23619365
- EREG: ExTRI2; PMID 32679107, 37227084
- ERI1: ExTRI2; PMID 22039495
- ERN1: ExTRI2 (2 up, 1 down); PMID 31597912, 27626662, 37307935
- ESM1: ExTRI2; PMID 32561533
- ESR1: ExTRI2, HTRI, DoRothEA_A (3 up, 1 down); PMID 21546410, 30511377, 24058781, 22547799, 32679107, 21173433, 12552091, 18245487
- ESR2: ExTRI2, TRRUST, NTNU Curated, Pavlidis2021, DoRothEA_A (10 up, 0 down); PMID 21546410, 23295773, 30428773
- ESRRA: ExTRI2; PMID 31427441
- ESRRG: ExTRI2; PMID 37155882
- ETV3: ExTRI2, GEREDB (3 up, 0 down); PMID 18025162
- ETV5: ExTRI2; PMID 24486067
- ETV6: ExTRI2, TRRUST, DoRothEA_A (2 up, 2 down); PMID 15229229
- EYA1: ExTRI2; PMID 31921695
- EZH2: ExTRI2, NTNU Curated (9 up, 6 down); PMID 23424038, 28360411, 27938379, 20025723, 32941921, 29532870, 31128153, 35085770 and 7 more
- F2: ExTRI2; PMID 26663388
- F2R: TRRUST; PMID 23504318
- F3: ExTRI2 (2 up, 0 down); PMID 23238822, 24086497
- FAAH: ExTRI2, TRRUST, NTNU Curated (5 up, 0 down); PMID 12556536, 15606754
- FABP5: ExTRI2 (2 up, 0 down); PMID 35728766, 35664000
- FANCC: ExTRI2 (4 up, 0 down); PMID 29382715
- FAP: ExTRI2; PMID 36825204
- FASN: ExTRI2, GEREDB (7 up, 4 down); PMID 19258740, 37553421, 31881224, 21747171, 27450794, 18395093, 31261036
- FBXO32: ExTRI2, SIGNOR (9 up, 0 down); PMID 22669242, 36127129, 25787076, 31272716, 31049028, 36231065, 35319902, 33490193
- FBXO40: ExTRI2 (3 up, 0 down); PMID 32101031
- FCGR1A: ExTRI2, NTNU Curated; PMID 8647290
- FCRL3: ExTRI2; PMID 36121575
- FETUB: ExTRI2 (3 up, 0 down); PMID 35896788
- FFAR2: ExTRI2 (2 up, 0 down); PMID 12393494
- FGB: ExTRI2 (8 up, 1 down); PMID 31201813, 36277748, 7678052, 10847630, 27574983, 29498526, 12900415, 21953462 and 5 more
- FGF2: ExTRI2, TRRUST, GEREDB, NTNU Curated (17 up, 0 down); PMID 21418908, 23086340, 16540670, 16527988, 33435349, 21333372, 31948746, 15610530 and 7 more
- FGF21: ExTRI2 (2 up, 0 down); PMID 26982498, 23590285, 30214638, 28384648
- FGF23: ExTRI2 (4 up, 0 down); PMID 29861060, 33475190, 37225713, 23263654, 34515136
- FGF7 (fibroblast growth factor 7): ExTRI2; PMID 32989251
- FGFBP1 (fibroblast growth factor binding protein 1): ExTRI2 (3 up, 0 down); PMID 34341336
- FGFR2: ExTRI2; PMID 36509141
- FGFR4: ExTRI2; PMID 35588797, 37945798
- FGG (fibrinogen gamma chain): ExTRI2, TRRUST, TFactS, NTNU Curated (3 up, 1 down); PMID 11460505, 17543500, 17956865, 7592638, 36277748, 29498526, 25265579, 33995485
- FGL1: ExTRI2, TRRUST (2 up, 0 down); PMID 19304666, 28402540, 32810392
- FLI1: ExTRI2 (3 up, 0 down); PMID 11890706
- FLT3: TRRUST; PMID 16418395
- FLT4: ExTRI2 (2 up, 1 down); PMID 31988246, 19664131, 32382040, 34539435
- FMO3: ExTRI2; PMID 34923910
- FN1: ExTRI2, GEREDB (23 up, 4 down); PMID 19640900, 16332928, 12584569, 32518375, 25477471, 15096606, 25175149, 23303450 and 16 more
- FOS: ExTRI2, TRRUST, TFactS, NTNU Curated, DoRothEA_A (47 up, 3 down); PMID 12600988, 14737107, 17204573, 16293640, 15040450, 12640143, 11685114, 8071311 and 51 more
- FOSL1: ExTRI2 (5 up, 0 down); PMID 29326694, 37642779, 31438567, 25750173
- FOSL2: ExTRI2; PMID 29787988
- FOXM1: ExTRI2, Pavlidis2021 (15 up, 0 down); PMID 23110199, 34116927, 27764801, 24743237, 33297736, 33513399, 35690866, 35085605 and 4 more
- FOXO3: ExTRI2, NTNU Curated (4 up, 1 down); PMID 21730069, 24145720, 34487815, 32001266
- FOXP1: ExTRI2 (5 up, 0 down); PMID 30134017, 30415472
- FPR2: ExTRI2 (3 up, 0 down); PMID 29127186
- FSCN1: ExTRI2, NTNU Curated (13 up, 1 down); PMID 21937440, 25992623, 24527098, 38145448, 25213863, 33213437, 32379912, 25721973
- FUNDC1: ExTRI2 (2 up, 0 down); PMID 35118141
- FUT4: ExTRI2; PMID 29275121
- FUT8: ExTRI2 (2 up, 0 down); PMID 34036684, 35504805, 34697216
- FZD1: ExTRI2, GEREDB (2 up, 0 down); PMID 20868760
- G6PD: ExTRI2 (8 up, 0 down); PMID 35689843, 29312589, 34411567
- GACAT3: ExTRI2; PMID 27644247, 30098426
- GADD45G: ExTRI2, NTNU Curated (2 up, 4 down); PMID 23681230, 26261078, 10455148
- GALNT2: ExTRI2; PMID 37000153
- GAP43: ExTRI2, SIGNOR (9 up, 0 down); PMID 26865625, 24913968, 24708926, 15716400, 19289286
- GAST (gastrin): ExTRI2, TRRUST (2 up, 0 down); PMID 20568281, 20949125, 20224192, 32922036
- GATA4: ExTRI2, GEREDB (4 up, 0 down); PMID 20522556, 19327894, 17081402, 22696253
- GBP1: ExTRI2; PMID 36208271
- GBP4: ExTRI2; PMID 36208271
- GBP5 (guanylate binding protein 5): ExTRI2; PMID 36208271
- GCH1: ExTRI2 (3 up, 0 down); PMID 15604419
- GDF15: ExTRI2; PMID 36720918, 28384648, 30924297
- GDF2: ExTRI2; PMID 36750182
- GDF9: ExTRI2 (2 up, 0 down); PMID 27050391
- GDNF: ExTRI2 (6 up, 0 down); PMID 23032401, 30171910, 28320842, 19362079
- GFAP: ExTRI2, TRRUST, TFactS, NTNU Curated, DoRothEA_A (73 up, 2 down); PMID 21833841, 11740937, 20100814, 19609931, 10737606, 14754894, 17161614, 20460434 and 52 more
- GGH (gamma-glutamyl hydrolase): ExTRI2 (2 up, 0 down); PMID 25774503, 32657474
- GGT1: ExTRI2; PMID 21914363
- GGTA1: TFactS; PMID 16293640
- GH1 (growth hormone 1): ExTRI2 (5 up, 0 down); PMID 25774503
- GHR: ExTRI2; PMID 33268090
- GJA1: ExTRI2 (3 up, 0 down); PMID 24733040, 27235399, 15618237, 31908570
- GKAP1 (G kinase anchoring protein 1): TFactS; PMID 16293640
- GLB1: ExTRI2; PMID 22889746
- GLI1: ExTRI2 (11 up, 0 down); PMID 33747356, 35595725, 30291846, 31149041, 29987839
- GLIPR1: ExTRI2 (2 up, 0 down); PMID 26267319
- GLS (glutaminase): ExTRI2; PMID 31344597
- GNE: ExTRI2; PMID 28883791
- GPAM: ExTRI2; PMID 18369093
- GPBAR1: ExTRI2 (2 up, 0 down); PMID 34357066, 12393494
- GPNMB: ExTRI2; PMID 33641239
- GPR84 (G protein-coupled receptor 84): ExTRI2; PMID 37105980
- GPR87: ExTRI2; PMID 32405536
- GPX4 (glutathione peroxidase 4): ExTRI2 (3 up, 1 down); PMID 35859150, 35483272, 37326033, 36825585, 37153794
- GREM1: ExTRI2 (2 up, 0 down); PMID 32070329, 24550394
- GRIN1 (glutamate ionotropic receptor NMDA type subunit 1): ExTRI2; PMID 37843229
- GRIN2B: ExTRI2; PMID 30830585
- GSDMC: ExTRI2; PMID 32929201
- GSDMD: ExTRI2; PMID 37056920
- GSR: ExTRI2 (2 up, 0 down); PMID 34262291, 29621339
- GZMB: ExTRI2 (6 up, 3 down); PMID 35145233, 33466434, 31228946, 28533380, 16034081, 19965634, 25310972, 35465350 and 1 more
- H19: ExTRI2 (3 up, 0 down); PMID 34025849, 35565185, 37517547
- HAGLR: ExTRI2 (2 up, 0 down); PMID 28810927
- HAGLROS: ExTRI2; PMID 29329543
- HAMP: ExTRI2, TRRUST, TFactS, GOA, SIGNOR, NTNU Curated, DoRothEA_A (115 up, 17 down); PMID 18671304, 16835372, 16946298, 21289291, 23703590, 31628297, 29163042, 17241879 and 92 more
- HAS1: ExTRI2 (3 up, 0 down); PMID 31930562, 30636883, 30187954
- HAS2: ExTRI2, NTNU Curated (11 up, 2 down); PMID 24847057, 33669634, 24197137, 32396531, 35518338, 28188289, 31718895, 21795679 and 1 more
- HAVCR1: ExTRI2, NTNU Curated (8 up, 0 down); PMID 24158981, 29074644, 35713543
- HAVCR2: ExTRI2 (4 up, 1 down); PMID 33936081, 37202419
- HAX1: ExTRI2 (2 up, 0 down); PMID 37438690
- HBB: ExTRI2; PMID 12821944
- HBD: ExTRI2; PMID 25312644
- HBEGF: ExTRI2 (2 up, 0 down); PMID 25939532, 24240702
- HCAR1: ExTRI2 (2 up, 0 down); PMID 31666207, 33293196
- HCK: ExTRI2 (5 up, 1 down); PMID 31935288, 34482626, 12244095, 29962266
- HDAC9: ExTRI2; PMID 25762644, 30679521
- HDGF: ExTRI2; PMID 34376200
- HECTD3: ExTRI2; PMID 28989055
- HES1: ExTRI2 (3 up, 3 down); PMID 31671073, 35640677, 33544929, 37268635, 20303333, 24853489, 18687341
- HES3: ExTRI2; PMID 24101906, 33636226
- HES5: ExTRI2; PMID 20303333
- HGF (hepatocyte growth factor): ExTRI2, TRRUST, SIGNOR, GEREDB, NTNU Curated (35 up, 1 down); PMID 12168776, 23954444, 11278729, 18835816, 14647442, 16407846, 17967179, 30692524 and 9 more
- HIF1A: ExTRI2, TRRUST, NTNU Curated, DoRothEA_A (97 up, 5 down); PMID 17597020, 18644974, 19265129, 23991099, 20924113, 16007214, 26324850, 30342949 and 92 more
- HILPDA: ExTRI2; PMID 37407568
- HIPK2: ExTRI2; PMID 31131063, 35344430
- HK1: ExTRI2; PMID 37407568
- HK2: ExTRI2, NTNU Curated (21 up, 0 down); PMID 22354042, 28445985, 31742425, 35742904, 20453422, 36431990, 31655629, 33097188 and 12 more
- HLA-F-AS1: ExTRI2 (2 up, 0 down); PMID 33618253
- HLF: ExTRI2; PMID 28754776
- HLX: ExTRI2 (3 up, 0 down); PMID 29581848, 31141539, 35884913, 32922661
- HMGA2: ExTRI2, Pavlidis2021; PMID 23295773, 23318420
- HMGB1: ExTRI2, GEREDB (16 up, 3 down); PMID 17172981, 37313810, 29434719, 24370952, 34563514, 34503521, 26709073, 29191973 and 7 more
- HMGN5: ExTRI2; PMID 36066963
- HMOX1 (heme oxygenase 1): ExTRI2, TRRUST, TFactS, GEREDB, DoRothEA_A (32 up, 3 down); PMID 19129475, 20568122, 18547752, 32204510, 26792743, 22158875, 26041409, 19997066 and 16 more
- HNRNPA1: ExTRI2; PMID 30368881
- HNRNPC: ExTRI2; PMID 35848884
- HNRNPD: ExTRI2 (3 up, 0 down); PMID 25231991, 27248826, 34718441
- HOTAIR: ExTRI2 (8 up, 0 down); PMID 31953926, 25447409, 29540490, 29572071, 31171714, 37517547
- HOXA10: ExTRI2 (3 up, 0 down); PMID 23885093, 30687738, 35937844
- HOXD-AS2: ExTRI2; PMID 37308741
- HP: ExTRI2, TRRUST, TFactS, NTNU Curated (25 up, 0 down); PMID 17645497, 9169415, 10445852, 11331273, 20155810, 21224490, 12153141, 11092554 and 8 more
- HPGD: ExTRI2 (2 up, 0 down); PMID 33370269
- HRAS: ExTRI2, GEREDB (2 up, 0 down); PMID 15343391
- HSF1: ExTRI2 (4 up, 0 down); PMID 22426029, 26184999, 29541415
- HSP90AA1: ExTRI2, NTNU Curated (12 up, 4 down); PMID 23228483, 9880553, 10440232, 22521289, 10447736, 37099596, 27379204, 28289734 and 4 more
- HSP90AB1: ExTRI2, NTNU Curated (5 up, 0 down); PMID 10447736, 9461509, 9880553, 10440232
- HSP90B2P: ExTRI2 (2 up, 0 down); PMID 10440232, 37511362
- HSPA1A: SIGNOR (2 up, 0 down); PMID 19754877
- HSPA1B: ExTRI2, SIGNOR (5 up, 0 down); PMID 19754877, 34516361, 29394239
- HSPA4: ExTRI2, TRRUST, NTNU Curated (21 up, 3 down); PMID 19754877, 10440232, 22069317, 25088258, 9880553, 30194286, 30776355, 27379204 and 3 more
- HSPA5: ExTRI2 (2 up, 1 down); PMID 30426460, 33023006, 27129294
- HSPB1: ExTRI2, TRRUST, GEREDB, DoRothEA_A (8 up, 0 down); PMID 14715258, 16527988, 16081048, 30776355, 16322258
- HSPD1: ExTRI2; PMID 24733040, 17348040
- HSPE1: ExTRI2; PMID 17348040
- HSPH1: ExTRI2 (3 up, 0 down); PMID 30776355, 24717441
- HTR1B (5-hydroxytryptamine receptor 1B): ExTRI2 (3 up, 0 down); PMID 34624308
- ICAM1: ExTRI2, TRRUST, GEREDB, NTNU Curated (58 up, 3 down); PMID 23690481, 8675499, 20680966, 19741199, 15860735, 18616672, 21354136, 23178493 and 43 more
- ICOS: ExTRI2, NTNU Curated (7 up, 1 down); PMID 21765024, 23923047
- ICOSLG (inducible T cell costimulator ligand): ExTRI2; PMID 33374980
- ID1: ExTRI2 (10 up, 1 down); PMID 38183094, 37373188, 12061821, 30626729, 25323535, 26161442, 35805116, 21472453
- ID2: ExTRI2 (4 up, 3 down); PMID 23033267, 11463827, 27678219, 26770182, 32169845, 33126079
- IDE: TFactS; PMID 16293640
- IDO1: ExTRI2 (36 up, 3 down); PMID 27199222, 32038231, 34862988, 25060643, 25063873, 29288671, 24657910, 25814664 and 22 more
- IFI16: ExTRI2, TFactS (4 up, 0 down); PMID 16293640, 27137868, 38188602, 15572361
- IFI44L: ExTRI2 (2 up, 0 down); PMID 35592687
- IFITM2: ExTRI2 (2 up, 0 down); PMID 28223169
- IFNAR1: ExTRI2, TRRUST, DoRothEA_A (3 up, 0 down); PMID 18550668, 9162009, 8626489
- IFNB1: ExTRI2 (4 up, 2 down); PMID 31319869, 23392170, 23342031, 37583816, 36038291
- IFNG: ExTRI2, TRRUST, CytReg (22 up, 18 down); PMID 18616672, 12759422, 15522880, 26170288, 25185262, 34147124, 28494466, 30072983 and 28 more
- IGF1: ExTRI2, DoRothEA_A (5 up, 0 down); PMID 21258401, 37446365, 27667148, 37589139, 11796503, 25205818, 21546276
- IGF1R (insulin like growth factor 1 receptor): ExTRI2 (5 up, 0 down); PMID 31523190, 35117016, 21258401
- IGF2 (insulin like growth factor 2): ExTRI2, GEREDB (9 up, 0 down); PMID 18835816, 27086926, 21258401, 26465273, 29758070, 27582487
- IGF2-AS (IGF2 antisense RNA): ExTRI2 (2 up, 0 down); PMID 26328522
- IGFBP2: ExTRI2, Pavlidis2021; PMID 23295773, 24654786
- IGFBP5: ExTRI2 (3 up, 0 down); PMID 10521404, 12611881, 24157812, 22252554
- IGFBP7: ExTRI2; PMID 22891351
- IGHD: ExTRI2; PMID 9155640
- IGHE: ExTRI2 (3 up, 0 down); PMID 18978467, 18841165, 24898675, 27226025, 33045280
- IHH: ExTRI2 (2 up, 0 down); PMID 26241389, 23885093
- IKBKE: ExTRI2, TRRUST, NTNU Curated (8 up, 0 down); PMID 22330135, 32603665
- IKZF1: ExTRI2; PMID 26573296
- IKZF3: ExTRI2 (2 up, 0 down); PMID 22751139, 22814344
- IL10: ExTRI2, TRRUST, TFactS, GOA, SIGNOR, CytReg, NTNU Curated, DoRothEA_A (160 up, 10 down); PMID 12817009, 18765795, 10903771, 15034082, 17404037, 18403020, 19124156, 31886314 and 126 more
- IL10RA: ExTRI2; PMID 27866206
- IL11 (interleukin 11): ExTRI2, TRRUST (5 up, 1 down); PMID 23224145, 23027619, 24036113, 18431520, 31554782, 34262028
- IL12RB2: ExTRI2; PMID 14565860
- IL13 (interleukin 13): ExTRI2, CytReg (3 up, 3 down); PMID 21398617, 31010051, 31974500, 11807001, 37559725
- IL15RA: ExTRI2; PMID 21813181
- IL17A (interleukin 17A): ExTRI2, CytReg, NTNU Curated (94 up, 9 down); PMID 16698929, 24412612, 21151104, 20493732, 17363300, 19265112, 22665476, 21949021 and 99 more
- IL17F: ExTRI2, CytReg (10 up, 0 down); PMID 16698929, 26750311, 20493732, 24412612, 30770344, 23590971, 29651155, 31549795 and 2 more
- IL17RC: ExTRI2; PMID 30412932
- IL18: ExTRI2; PMID 35169117, 36423429
- IL19: ExTRI2; PMID 22792286
- IL1A (interleukin 1 alpha): ExTRI2 (3 up, 1 down); PMID 21440540, 26273514, 22374671, 28068414, 21349431
- IL1B: ExTRI2, GOA, CytReg (49 up, 10 down); PMID 31886314, 17386941, 32401414, 21440540, 18035585, 25778902, 34858390, 30742923 and 50 more
- IL1R1: ExTRI2; PMID 34796037
- IL1RN: ExTRI2, TRRUST, SIGNOR, CytReg, GEREDB, NTNU Curated (8 up, 0 down); PMID 20032313, 12051696, 15218058, 28383060, 12356680
- IL2: ExTRI2, TRRUST (4 up, 2 down); PMID 18550668, 12504075, 21730069, 11685114, 37257547, 34390446, 35920560
- IL20: ExTRI2 (2 up, 0 down); PMID 22792286, 33403505
- IL21 (interleukin 21): ExTRI2, TRRUST, TFactS, CytReg, NTNU Curated, DoRothEA_A (31 up, 0 down); PMID 18209077, 15178704, 17884812, 26170288, 20493732, 24756111, 28344884, 23923047 and 17 more
- IL22: ExTRI2, CytReg (20 up, 0 down); PMID 24412612, 36678226, 27221197, 25561785, 32332067, 24796415, 33178223, 29750958 and 13 more
- IL22RA1: ExTRI2; PMID 37938575
- IL22RA2: ExTRI2; PMID 37211203
- IL23A: ExTRI2, CytReg, NTNU Curated (17 up, 3 down); PMID 19185846, 33278500, 34227806, 19185840, 8701438, 36588318, 30743203, 28940472 and 5 more
- IL23R: ExTRI2 (8 up, 1 down); PMID 24643836, 28344884, 37080068, 23673666, 17878325, 27555590, 29935220, 26750311 and 1 more
- IL24: ExTRI2 (4 up, 0 down); PMID 37098344, 29749438, 22792286, 33403505
- IL26: ExTRI2; PMID 20933009
- IL2RA: ExTRI2, TRRUST, TFactS, DoRothEA_A (9 up, 2 down); PMID 10068671, 11368440, 24159173, 9846704, 28134252, 31068927, 10438903, 24218456 and 2 more
- IL31RA: ExTRI2 (2 up, 0 down); PMID 31875548, 15194700
- IL33: ExTRI2 (8 up, 1 down); PMID 36179418, 33548083, 36012165, 27703303, 28415811, 24586149, 32462548
- IL33R: ExTRI2 (2 up, 0 down); PMID 28174694, 33365331
- IL4R: ExTRI2 (6 up, 0 down); PMID 33408259, 27317770, 28134252, 36449000, 31862381, 22145815
- IL5: ExTRI2, CytReg (4 up, 0 down); PMID 21398617, 25275020, 11807001
- IL6: ExTRI2, TRRUST, TFactS, IntAct, CytReg, NTNU Curated, DoRothEA_A (221 up, 30 down); PMID 10391682, 18765795, 20930550, 22547075, 22927445, 18616672, 22105366, 22363173 and 227 more
- IL6R: ExTRI2 (10 up, 1 down); PMID 21408055, 23935104, 30158543, 29576612, 31773675, 17082315, 37727078, 28848064 and 4 more
- IL6ST: ExTRI2, TFactS, DoRothEA_A (10 up, 0 down); PMID 9169475, 11602599, 21408055, 29247827, 36198739, 22836752, 22140267, 33500736 and 3 more
- IL7: ExTRI2, GEREDB (2 up, 0 down); PMID 16717113
- IL7R: ExTRI2; PMID 24472656
- ILF2: ExTRI2; PMID 33975879
- ILF3: ExTRI2; PMID 31747963
- INO80: ExTRI2 (2 up, 0 down); PMID 29561707
- INPP5D: ExTRI2; PMID 29263906
- INS: ExTRI2, NTNU Curated (3 up, 0 down); PMID 16306356, 37903776, 28073828, 22564635
- INSR: ExTRI2; PMID 25241398
- IRAK1: ExTRI2; PMID 19616846, 23619365
- IRAK3: ExTRI2, GEREDB; PMID 17935227, 25259522
- IRF1 (interferon regulatory factor 1): ExTRI2, TRRUST, TFactS, NTNU Curated, DoRothEA_A (13 up, 2 down); PMID 8647845, 10068671, 8168491, 21723864, 9325164, 17918184, 29291551, 22893789 and 10 more
- IRF2: ExTRI2; PMID 11319973, 26936111
- IRF4: ExTRI2 (2 up, 0 down); PMID 28910419, 30413785, 29346274, 24218456, 32922661
- IRF5: ExTRI2; PMID 28818665
- IRS1: ExTRI2; PMID 21386060
- IRS2: ExTRI2; PMID 21459325
- ISG15 (ISG15 ubiquitin like modifier): ExTRI2 (3 up, 0 down); PMID 27988795, 30134804, 17202361
- ISL1: ExTRI2; PMID 25070240, 23504315
- ISYNA1: ExTRI2 (15 up, 3 down); PMID 27384401, 34746026, 31837806, 23590833, 33081347, 24055641, 22363173, 28264935 and 8 more
- ITGA3: ExTRI2 (2 up, 0 down); PMID 31711924, 35372504
- ITGAM: ExTRI2, GEREDB (3 up, 0 down); PMID 10858439, 11889125, 31063937, 29621339
- ITGB1: ExTRI2 (3 up, 0 down); PMID 33887877, 21447682, 31711924
- ITGB2: ExTRI2, GEREDB (2 up, 1 down); PMID 10858439, 11889125, 24703937, 30548344
- ITGB3 (integrin subunit beta 3): ExTRI2 (4 up, 0 down); PMID 31801855, 23329056
- ITGB6: ExTRI2 (8 up, 1 down); PMID 25816241, 36299623, 32855767, 34516901, 32461784, 17438134
- JAG1: ExTRI2 (7 up, 0 down); PMID 32032581, 27050391, 25669984, 32943090, 18974155, 30231940
- JAK1: ExTRI2 (4 up, 0 down); PMID 28720093, 21420464, 34764752, 32552056
- JAK2 (Janus kinase 2): ExTRI2, TRRUST (14 up, 1 down); PMID 17151100, 19783654, 32504672, 22836752, 30134804, 29393445, 28835002, 38164170 and 12 more
- JAK3: ExTRI2, NTNU Curated (9 up, 1 down); PMID 14976041, 16518416, 15621777, 25594045, 36198739, 33466582, 32922661
- JAM2: ExTRI2 (2 up, 0 down); PMID 22511936
- JUN: ExTRI2 (5 up, 2 down); PMID 33435349, 11463377, 36859834, 37315719, 26327817, 27210483, 12536605, 23992401
- JUNB: ExTRI2, TRRUST, NTNU Curated, DoRothEA_A (18 up, 0 down); PMID 17204573, 10497240, 9325164, 17951530, 29899166, 23941877, 18729804, 29326694 and 14 more
- KCNB1: ExTRI2; PMID 33332446
- KCNJ3: ExTRI2 (4 up, 0 down); PMID 31344597
- KDM2A: ExTRI2 (2 up, 0 down); PMID 37821959
- KDM6A: ExTRI2 (2 up, 0 down); PMID 34661759
- KDM6B (lysine demethylase 6B): ExTRI2, NTNU Curated, Pavlidis2021 (4 up, 2 down); PMID 24097101, 28384648, 36385233, 36781081, 36127466
- KDR: ExTRI2 (7 up, 2 down); PMID 25881542, 32636303, 30548344, 37522066, 25789853, 23800091, 35509047, 34539435 and 4 more
- KLF11: ExTRI2, HTRI, TRRUST, GEREDB, DoRothEA_A (3 up, 0 down); PMID 18505768
- KLF2: ExTRI2; PMID 19951688
- KLF4: ExTRI2, GEREDB (10 up, 2 down); PMID 19951688, 23942233, 26046794, 33127746, 37801430, 30907506, 21681859, 22696497 and 5 more
- KLF5 (KLF transcription factor 5): ExTRI2 (2 up, 0 down); PMID 25462562, 36067404, 21951574
- KLF7: ExTRI2; PMID 31150989
- KLF8: ExTRI2; PMID 22623533
- KLK3: ExTRI2, NTNU Curated (3 up, 0 down); PMID 12111703, 15264241
- KLK5: ExTRI2; PMID 34378233
- KLRB1: ExTRI2; PMID 23677517
- KRT1: ExTRI2 (4 up, 1 down); PMID 36368553, 34293350, 9790496, 33865911
- KRT10: ExTRI2 (3 up, 2 down); PMID 36368553, 34293350, 32002586, 33865911
- KRT13 (keratin 13): ExTRI2, GEREDB (3 up, 0 down); PMID 12865943
- KRT14: ExTRI2; PMID 15059889
- KRT16: ExTRI2 (3 up, 1 down); PMID 26134945, 35429062
- KRT17: ExTRI2, TRRUST, SIGNOR, NTNU Curated (22 up, 3 down); PMID 21796151, 26464667, 22808266, 34781228, 29349514, 35429062, 25435888, 38086269
- KRT8 (keratin 8): ExTRI2; PMID 26703015
- LAMC1 (laminin subunit gamma 1): ExTRI2; PMID 34218518
- LAMC2: ExTRI2; PMID 32918742
- LAMTOR5: ExTRI2; PMID 28938560
- LBP: ExTRI2, HTRI, TFactS, GEREDB, NTNU Curated, DoRothEA_A (7 up, 0 down); PMID 8668165, 8524934, 9287245
- LCAT: ExTRI2, TRRUST, GEREDB (2 up, 0 down); PMID 12032172, 23920041
- LCE3A: ExTRI2; PMID 34029573
- LCN2: ExTRI2, GEREDB (19 up, 2 down); PMID 15730854, 22362908, 25234944, 32758668, 23375450, 22851691, 30782844, 37469143 and 10 more
- LDHA: ExTRI2 (4 up, 0 down); PMID 30864733, 34404767, 28345605, 38163874
- LDHB: ExTRI2 (3 up, 0 down); PMID 21199794, 32821126, 26683444
- LEMD1: ExTRI2; PMID 22042699
- LEP: ExTRI2, TRRUST, TFactS, NTNU Curated (8 up, 1 down); PMID 18242580, 19492417, 23963458, 14673160, 36615735, 33746736, 18268048, 26936678 and 1 more
- LEPR: ExTRI2 (4 up, 0 down); PMID 35844150, 14764629, 23963458, 18239666, 24410832, 23482448, 24069551, 30718218
- LETMD1: ExTRI2; PMID 27052330
- LGALS1: ExTRI2; PMID 34469737, 10337535
- LGALS3: ExTRI2 (5 up, 0 down); PMID 27870162, 29967195, 30612490, 32865099, 24668500
- LGR4 (leucine rich repeat containing G protein-coupled receptor 4): ExTRI2, NTNU Curated (4 up, 0 down); PMID 24455684, 28028233
- LHCGR: ExTRI2 (2 up, 0 down); PMID 36202220, 24467743
- LHFPL3: ExTRI2; PMID 32753471
- LIF: ExTRI2, NTNU Curated (3 up, 1 down); PMID 9298977, 35280694, 18592012, 15647843
- LIFR: ExTRI2; PMID 24418171, 37927213
- LILRB4 (leukocyte immunoglobulin like receptor B4): ExTRI2; PMID 26053099, 37461040
- LIN28A: ExTRI2, NTNU Curated (2 up, 0 down); PMID 23318420
- LINC00160 (long independently transcribed non-coding RNA 160): ExTRI2; PMID 35067783
- LINC00165: ExTRI2 (2 up, 0 down); PMID 30448060
- LINC00273: ExTRI2; PMID 34586722
- LINC00501: ExTRI2; PMID 37156452
- LINC00520: ExTRI2 (3 up, 0 down); PMID 35309319, 35945579, 27626181
- LINC00662: ExTRI2 (2 up, 0 down); PMID 34246852, 36334221
- LINC00668: ExTRI2 (3 up, 0 down); PMID 31150989
- LINC01287 (long independently transcribed non-coding RNA 1287): ExTRI2; PMID 30001751
- LINC01546: ExTRI2; PMID 33046716
- LMO4 (LIM domain only 4): ExTRI2 (5 up, 0 down); PMID 29258893, 38156380, 17524392
- LONP1: TFactS; PMID 15528381
- LOX: ExTRI2 (6 up, 1 down); PMID 33883249, 28574510, 35792886, 33644883, 36787740, 32649012
